EC 3.8.1.5: haloalkane dehalogenase (BRENDA) (part 9 of 9)
Reaction: 1-Haloalkane + H2O = a primary alcohol + halide

Protein in Saccharomonospora azurea: studied in [Carlucci 2016]
Substrates and products in Saccharomonospora azurea: 1,2-dibromoethane + H2O -> 2-bromoethanol + bromide [Carlucci 2016]; 1,3-dibromopropane + H2O -> 3-bromopropanol + bromide [Carlucci 2016]; 1,5-dichloropentane + H2O -> 5-chloropentanol + chloride [Carlucci 2016]; 1-bromo-3-chloropropane + H2O -> 3-chloropropanol + bromide [Carlucci 2016]; 1-bromobutane + H2O -> 1-butanol + bromide (high activity) [Carlucci 2016]; 1-bromohexane + H2O -> 1-hexanol + bromide (highest activity) [Carlucci 2016]; 1-iodobutane + H2O -> 1-butanol + iodide [Carlucci 2016]; 1-iodopropane + H2O -> 1-propanol + iodide [Carlucci 2016]; no activity with 1,2,3-tribromopropane, 3-bromo-1-propanol, 1,2-dibromopropane, 1-chlorohexane, 1-chlorobutane, 1,2-dichloroethane and 1,2-dichloropropane [Carlucci 2016]
Crystal structure in Saccharomonospora azurea: sitting drop vapor diffusion method, using 0.005 M cobalt chloride, 0.005 M magnesium chloride, 0.005 M cadmium chloride, 0.005 M nickel chloride, 0.1M HEPES-NaOH, pH 7.5, 12% (w/v) PEG 3350 [Carlucci 2016]
Cloning in Saccharomonospora azurea: expressed in Escherichia coli BL21(DE3) cells [Carlucci 2016]
Purification in Saccharomonospora azurea: Ni-NTA-Sepharose column chromatography [Carlucci 2016]
Names used in Saccharomonospora azurea: DsaA [Carlucci 2016]; HLD-I [Carlucci 2016]

Protein in Marinobacter sp.: gene dmxA [Tratsiak 2013]; A3JB27 (a psychrophilic organism) [Nagata 2015]
Function in Marinobacter sp.: evolution (the enzyme belongs to the superfamily of alpha/beta-hydrolases) [Tratsiak 2013]; evolution (the enzyme belongs to the alpha/beta-hydrolase superfamily, subgroup II of HLDs) [Nagata 2015]
Crystal structure in Marinobacter sp.: purified enzyme free or in complex with ligand 1,2-dichloroethane, sitting or haning drop vapour diffusion technique, mixing 0.002 ml protein solution and 0.001 ml precipitant solution plus 300-600 nl 0.1 M L-proline or 0.1 M sarcosine, optimization of crystallization conditions, DmxA complex with 1,2-dichloroethane obtained by soaking experiments after the addition of 0.05 ml 1,2-dichloroethane to the reservoir well containing 0.8 ml of the precipitating solution with the crystals and incubation for 7 days, 19°C, X-ray diffraction structure determination and analysis at 2.10-2.49 A resolution [Tratsiak 2013]; crystal structure determination and analysis [Nagata 2015]
Cloning in Marinobacter sp.: gene dmxA, recombinant expression of C-terminally His6-tagged enzyme in Escherichia coli strain BL21(DE3) [Tratsiak 2013]; phylogenetic analysis and tree [Nagata 2015]
Purification in Marinobacter sp.: recombinant His-tagged enzyme from Escherichia coli strain BL21(DE3) by nickel affinity chromatography [Tratsiak 2013]
Names used in Marinobacter sp.: DmxA [Tratsiak 2013, Nagata 2015]; HLD [Tratsiak 2013, Nagata 2015]; DmaA [Nagata 2015]

Protein in Mycobacterium tuberculosis variant bovis 5033/66: dhaA (Q9XB14) (isoform dmbA) [Jesenska 2005]; genes dmbA and dmbC [Koudelakova 2011]; A4Q9R7, dmbB (Q6EUU8), dhaA (Q9XB14) (A4Q9R7: gene dmbC; dmbB (Q6EUU8): gene dmbB; dhaA (Q9XB14): gene dhaA) [Nagata 2015]
Substrates and products in Mycobacterium tuberculosis variant bovis 5033/66: 1,2-dibromoethane + H2O -> 2-bromoethanol + bromide [Jesenska 2005]; 1,3-dibromopropane + H2O -> 3-bromo-propanol + bromide [Jesenska 2005]; 1-chlorobutane + H2O -> butanol + chloride [Jesenska 2005]; 1-chloro-2-(2-chloroethoxy)ethane + H2O -> ? [Koudelakova 2011]; 1-chlorobutane + H2O -> 1-butanol + chloride [Koudelakova 2011]; 1-iodobutane + H2O -> 1-butanol + iodide [Koudelakova 2011]; 2-iodobutane + H2O -> 2-butanol + iodide [Koudelakova 2011]; substrate specificity, overview [Koudelakova 2011]

Protein in Psychrobacter cryohalolentis K5: studied in [Drienovska 2012]; gene dpcA [Tratsiak 2013]; dhmA (Q1QBB9) (gene dhmA, a psychrophilic organism) [Nagata 2015]; dhmA (Q1QBB9) [Tratsiak 2019]
Substrates and products in Psychrobacter cryohalolentis K5: 1,2-dibromopropane + H2O -> 2-bromo-1-propanol + bromide (low activity) [Drienovska 2012]; 1,3-dibromopropane + H2O -> 3-bromo-1-propanol + bromide (high activity) [Drienovska 2012]; 1-chlorohexane + H2O -> n-hexanol + chloride (low activity) [Drienovska 2012]; 1-iodobutane + H2O -> n-butanol + iodide [Drienovska 2012]; substrate specificity profiles of DpcA, DpcA prefers brominated or iodinated substrates over chlorinated ones, overview [Drienovska 2012]

Protein in Mesorhizobium loti MAFF303099: studied in [Sato 2005, Westerbeek 2012]; dhaA (Q98C03) [Nagata 2015]
Substrates and products in Mesorhizobium loti MAFF303099: 1-bromobutane + H2O -> n-butanol + bromide (630% of the activity with 1-chlorobutane) [Sato 2005]; 1-chlorobutane + H2O -> n-butanol + chloride [Sato 2005]; 1-chlorohexane + H2O -> n-hexanol + chloride (110% of the activity with 1-chlorobutane) [Sato 2005]; 3-chloro-2-methylpropene + H2O -> 2-methylpropene-3-ol + chloride (270% of the activity with 1-chlorobutane) [Sato 2005]; bromocyclohexane + H2O -> cyclohexanol + bromide (420% of the activity with 1-chlorobutane) [Sato 2005]; the enzyme catalyses the conversion of prochiral short-chain dihaloalkanes and a meso dihaloalkane, yielding enantioenriched haloalcohols, single enzyme tandem conversion of a prochiral or meso dihaloalkane to chiral haloalcohol and prochiral or meso diol, substrate specificity, overview. Poor activity with 1,2,3-trichloropropane, 1,3-dibromo-2-methylpropane, 1,3-dibromo-2-phenylpropane, and meso-2,3-dibromobutane [Westerbeek 2012]

Protein in Rhodococcus erythropolis NCIMB 13064: lyophilized cells [Erable 2004, Erable 2005b]; studied in [Erable 2005a]
Substrates and products in Rhodococcus erythropolis NCIMB 13064: 1-bromobutane + H2O -> butanol + bromide (reaction in aqueous phase, 98% of the activity with 1-chlorobutane, reaction in gaseous phase, 98% of the activity with 1-chlorobutane) [Erable 2004]; 1-chlorobutane + H2O -> butanol + chloride [Erable 2004]; 1-chlorohexane + H2O -> hexanol + chloride (reaction in aqueous phase, 100% of the activity with 1-chlorobutane, reaction in gaseous phase, 194% of the activity with 1-chlorobutane) [Erable 2004]; 1-chloropentane + H2O -> pentanol + chloride (reaction in aqueous phase, 101% of the activity with 1-chlorobutane, reaction in gaseous phase, 186% of the activity with 1-chlorobutane) [Erable 2004]; no substrate: 1-chlorodecane, 2-chlorobutane [Erable 2004]; 1-chlorobutane + H2O <=> butanol + chloride [Erable 2005a, Erable 2005b]

Protein in Mycobacterium sp.: dhaAF (Q9ZER0) (gene dhaAF) [Nagata 2015]
Function in Mycobacterium sp.: evolution (the enzyme belongs to the alpha/beta-hydrolase superfamily, subgroup II of HLDs) [Nagata 2015]
Variants in Mycobacterium sp.: C176Y/Y273F (site-directed mutagenesis, the mutant enzyme is 3.5fold higher activity toward TCP than DhaA wild-type) [Nagata 2015]; construction of engineered enzyme variants: the more thermostable Dhla5/Dhla8, the more active DhaAM2(C176Y/Y273F), the DhaA31 mutant that is 32fold higher activity toward TCP than DhaA wild-type, te mutant DhaA12 mimicking DbjA active (insertion of ERB), and the DhaA31 mutant that has higher enantioselectivity toward TCP than the wild-type [Nagata 2015]
Crystal structure in Mycobacterium sp.: mutant crystal structure determination and analysis, PDB IDs 4FWB and 3SK0 [Nagata 2015]
Cloning in Mycobacterium sp.: phylogenetic analysis and tree [Nagata 2015]
Names used in Mycobacterium sp.: DhAf [Nagata 2015]; HLD [Nagata 2015]

Protein in Arthrobacter sp. HA1: studied in [Scholtz 1987, Damborsky 1997]
Substrates and products in Arthrobacter sp. HA1: 1-bromopropane + H2O -> propanol + bromide [Scholtz 1987]; 1-chloropropane + H2O -> propanol + chloride [Scholtz 1987]; haloalkane + H2O -> alcohol + halide (overview) [Scholtz 1987]; haloalkane + H2O -> alcohol + halide (broad specificity) [Scholtz 1987]; haloalkane + H2O -> alcohol + halide (substrate range includes at least 50 halogenated compounds, 1-chloroalkanes C3 to C10, 1-bromoalkanes C1 to C9, 1-iodoalkanes C1 to C7, no 1-fluoroalkane, subterminally substituted, branched-chain and non-saturated haloalkanes, halogenated aromatic substrates, e.g. bromobenzene and benzyl bromide, several alpha,omega-dihaloalkanes are subject to double dehalogenation) [Scholtz 1987]; haloalkane + H2O -> alcohol + halide [Damborsky 1997]

Protein in Escherichia coli: studied in [Kennes 1995]
Reaction and mechanism in Escherichia coli: 1-haloalkane + H2O = a primary alcohol + halide (catalytic mechanism) [Kennes 1995]
Substrates and products in Escherichia coli: haloalkane + H2O -> alcohol + halide [Kennes 1995]
Variants in Escherichia coli: W125F (modified substrate binding properties) [Kennes 1995]; W125Q (modified substrate binding properties) [Kennes 1995]; W125R (modified substrate binding properties) [Kennes 1995]; W175Q (modified substrate binding properties) [Kennes 1995]

Protein in Bradyrhizobium elkanii USDA94: studied in [Prudnikova 2009]; gene dbeA [Koudelakova 2011]; dbeA (E2RV62) [Nagata 2015]
Natural substrates and products in Bradyrhizobium elkanii USDA94: DbeA is less active and has a higher specificity towards brominated and iodinated compounds compared with DbjA [Prudnikova 2009]
Substrates and products in Bradyrhizobium elkanii USDA94: 1-chlorobutane + H2O -> 1-butanol + chloride [Koudelakova 2011]; 1-iodobutane + H2O -> 1-butanol + iodide [Koudelakova 2011]; substrate specificity, overview [Koudelakova 2011]

Protein in Alcanivorax dieselolei B-5: studied in [Nagata 2015]; B5T_00392 (K0CAI2) (gene dadB) [Li 2014]
Natural substrates and products in Alcanivorax dieselolei B-5: enzyme DadB possesses broad substrate range and has the highest overall activity among the identified haloalkanes dehalogenases. The enzyme prefers brominated substrates, chlorinated alkenes, and the C2-C3 substrates, including the persistent pollutants of 1,2-dichloroethane, 1,2-dichloropropane and 1,2,3-trichloropropane, but displays no detectable activity toward long-chain haloalkanes such as 1-chlorohexadecane and 1-chlorooctadecane [Li 2014]
Substrates and products in Alcanivorax dieselolei B-5: 1,2-dibromoethane + H2O -> 2-bromoethanol + bromide [Li 2014]; 1,2-dichloroethane + H2O -> 2-chloroethanol + chloride [Li 2014]; 1-iodopropane + H2O -> propanol + iodide [Li 2014]; the enzyme DadB prefers brominated substrates over than their chlorinated and iodinated counterparts, its activities against brominated C1-C4 substrates are generally 20 times higher than the corresponding chlorinated substrates. In the case of halogenated butane, the activities are 1-bromobutane > 1-iodobutane > 1-chlorobutane. For 1,3-dihalogenated propane, the activities are 1,3-dibromopropane > 1-chloro-3-bromopropane > 1,3-dichloropropane > 1,3-diiodopropane. The activity of enzyme DadB against chlorinated alkenes, such as 2,3-dichloroprop-1-ene, 3-chloro-2-methylprop-1-ene, 1,3-dichloropropene, and 1,2,3-trichloropropene, is higher than the corresponding chlorinated alkanes. Substrate specificity, overview. No activity with 2-iodobutane, chlorocyclohexane, 1-chlorohexadecane, 1-bromohexadecane, 1-chlorooctadecane, trichloromethane, 1-chloro-3-nitrobenzene, 4-bromodiphenyl ether, decabromodiphenyl, and trichloroacetic acid [Li 2014]

Protein in Corynebacterium sp. m15-3: studied in [Yokota 1987]
Substrates and products in Corynebacterium sp. m15-3: 1,3-dichloropropane + H2O -> ? (21% of the activity with 4-chlorobutanol) [Yokota 1987]; 1-chlorobutane + H2O -> butanol + chloride (22% of the activity with 4-chlorobutanol) [Yokota 1987]; 1-chloropropane + H2O -> propanol + chloride (5% of the activity with 4-chlorobutanol) [Yokota 1987]; bromoethane + H2O -> ethanol + bromide (32% of the activity with 4-chlorobutanol) [Yokota 1987]; haloalkane + H2O -> alcohol + halide [Yokota 1987]

Protein in Rhodococcus erythropolis Y2: Y2 [Sallis 1990, Damborsky 1997]
Substrates and products in Rhodococcus erythropolis Y2: 1-chlorobutane + H2O -> butanol + chloride [Sallis 1990, Damborsky 1997]; haloalkane + H2O -> alcohol + halide (overview) [Sallis 1990]; haloalkane + H2O -> alcohol + halide (broad specificity) [Sallis 1990]; haloalkane + H2O -> alcohol + halide (highest activity towards alpha,omega disubstituted chloro-C2-C6 and bromo-C2-C6 alkanes and 4-chlorobutanol) [Sallis 1990]; haloalkane + H2O -> alcohol + halide [Damborsky 1997]

Protein in Sphingobium indicum Sp+: studied in [Sharma 2006]
Substrates and products in Sphingobium indicum Sp+: 2,3,4,5,6-pentachlorohexanol + H2O -> tetrachlorocyclohexanediol + chloride [Sharma 2006]; beta-hexachlorocyclohexane + H2O -> 2,3,4,5,6-pentachlorocyclohexanol + chloride [Sharma 2006]; beta-hexachlorocyclohexane + H2O -> 2,3,4,5,6-pentachlorocyclohexanol + chloride (no further degradation of product) [Sharma 2006]; gamma-hexachlorocyclohexane + H2O -> 2,3,4,5,6-pentachlorocyclohexanol + chloride [Sharma 2006]; gamma-hexachlorocyclohexane + H2O -> 2,3,4,5,6-pentachlorocyclohexanol + chloride (product: no further degradation of product) [Sharma 2006]

Protein in Rhodobacteraceae bacterium UDC319: A0A023I2Y1 [Nagata 2015]
Function in Rhodobacteraceae bacterium UDC319: evolution (the enzyme belongs to the alpha/beta-hydrolase superfamily, subgroup II of HLDs) [Nagata 2015]
Crystal structure in Rhodobacteraceae bacterium UDC319: crystal structure determination and analysis, PDB ID 1CIJ [Nagata 2015]
Cloning in Rhodobacteraceae bacterium UDC319: phylogenetic analysis and tree [Nagata 2015]
Names used in Rhodobacteraceae bacterium UDC319: HanR [Nagata 2015]; HLD [Nagata 2015]

Protein in Caulobacter vibrioides ATCC 19089: dhmA (Q9A919) [Carlucci 2016]
Substrates and products in Caulobacter vibrioides ATCC 19089: 1,2-dibromoethane + H2O -> 2-bromoethanol + bromide [Carlucci 2016]; 1,3-dibromopropane + H2O -> 3-bromopropanol + bromide (high activity) [Carlucci 2016]; 1-bromobutane + H2O -> 1-butanol + bromide (high activity) [Carlucci 2016]; no activity with 1-chlorobutane, 1,2-dichloroethane and 1,2-dichloropropane [Carlucci 2016]; the enzyme shows high activity with both long brominated and chlorinated alkanes. No activity with: 1-chlorobutane, 1,2-dichloroethane, 1,2-dichloropropane [Carlucci 2016]

Protein in Alcaligenes sp.: studied in [Kasai 1992]
Substrates and products in Alcaligenes sp.: (RS)-3-chloropropane-1,2-diol + NAD+ -> (R)-3-chloropropane-1,2-diol + 2-oxo-propionaldehyde + CH3COOH + Cl- + HCOOH + NADH [Kasai 1992]
pH optimum in Alcaligenes sp.: 6.8 [Kasai 1992]
Temperature optimum in Alcaligenes sp.: 30 °C [Kasai 1992]
Application in Alcaligenes sp.: synthesis (production of (R)-3-chloropropane-1,2-diol + 2-oxo-propionaldehyde, which are chiral synthons for various chiral pharmaceuticals, agrochemicals and ferro-electroliquid crystals) [Kasai 1992]

Protein in Sphingobium sp. MI1205: linB (A4PEU6) [Ito 2007, Nagata 2015, Okai 2013]
Natural substrates and products in Sphingobium sp. MI1205: 2,3,4,5,6-pentachlorocyclohexanol + H2O -> 2,3,5,6-tetrachlorocyclohexane-1,4-diol + chloride [Ito 2007]; beta-hexachlorocyclohexane + H2O -> 2,3,4,5,6-pentachlorocyclohexanol + chloride (two-step conversion of beta-HCH to TCDL) [Ito 2007]
Substrates and products in Sphingobium sp. MI1205: 2,3,4,5,6-pentachlorocyclohexanol + H2O -> 2,3,5,6-tetrachlorocyclohexane-1,4-diol + chloride [Okai 2013]; beta-hexachlorocyclohexane + H2O -> 2,3,4,5,6-pentachlorocyclohexanol + chloride [Okai 2013]

Protein in Mycobacterium tuberculosis H37Rv: dhaA (P9WMR9) [Mazumdar 2008, Buryska 2016]; dhaA (P9WMR9) (dhaA) [Nagata 2015]
Natural substrates and products in Mycobacterium tuberculosis H37Rv: 1-haloalkane + H2O -> a primary alcohol + halide [Mazumdar 2008]
Substrates and products in Mycobacterium tuberculosis H37Rv: 1,2-dichloroethane + 2 H2O -> 1,2-ethanediol + 2 chloride [Mazumdar 2008]; 1,3-dibromopropane + 2 H2O -> 1,3-propanediol + 2 bromide [Mazumdar 2008]

Protein in Rhodopirellula baltica SH1: gene drbA [Koudelakova 2011]; G3XCP3 (gene drbA) [Nagata 2015]
Substrates and products in Rhodopirellula baltica SH1: 1-chlorobutane + H2O -> 1-butanol + chloride [Koudelakova 2011]; 1-iodobutane + H2O -> 1-butanol + iodide [Koudelakova 2011]; substrate specificity, overview [Koudelakova 2011]

Protein in Sphingomonas sp.: studied in [Nagata 2015]
Function in Sphingomonas sp.: evolution (the enzyme belongs to the alpha/beta-hydrolase superfamily, subgroup II of HLDs) [Nagata 2015]
Cloning in Sphingomonas sp.: phylogenetic analysis and tree [Nagata 2015]
Names used in Sphingomonas sp.: HLD [Nagata 2015]; LinBMI [Nagata 2015]

Protein in Yarrowia lipolytica CLIB 122: YALI0_E19899g (Q6C598) [Bendigiri 2017]
Substrates and products in Yarrowia lipolytica CLIB 122: 1-bromodecane + H2O -> 1-decanol + bromide [Bendigiri 2017]; 1-bromododecane + H2O -> 1-dodecanol + bromide [Bendigiri 2017]; 1-bromopropane + H2O -> 1-propanol + bromide [Bendigiri 2017]; the bifunctioal enzyme also shows epoxidase activity [Bendigiri 2017]

Protein in Mycolicibacterium smegmatis: studied in [Chovancova 2007]
Natural substrates and products in Mycolicibacterium smegmatis: 1-haloalkane + H2O -> a primary alcohol + halide (subfamily HLD-II, substrates larger, beta-substituted) [Chovancova 2007]
Names used in Mycolicibacterium smegmatis: DmsA (phylogenetic analysis, subfamily HLD-II) [Chovancova 2007]; haloalkane dehalogenase [Chovancova 2007]

Protein in Rhodococcus rhodochrous NCIMB13064: studied in [Jesenska 2009, Westerbeek 2012]
Substrates and products in Rhodococcus rhodochrous NCIMB13064: 1,2,3-tribromopropane + H2O -> ? [Westerbeek 2012]; 1,2,3-trichloropropane + H2O -> ? (substrate of DhaA31, a mutant of DhaA with enhanced catalytic activity for 1,2,3-trichloropropane) [Westerbeek 2012]; the enzyme catalyses the conversion of prochiral short-chain dihaloalkanes and a meso dihaloalkane, yielding enantioenriched haloalcohols, single enzyme tandem conversion of a prochiral or meso dihaloalkane to chiral haloalcohol and prochiral or meso diol, substrate specificity, overview [Westerbeek 2012]

Protein in Rhodococcus erythropolis CP9: CP9 [Damborsky 1997]
Substrates and products in Rhodococcus erythropolis CP9: 1-chlorobutane + H2O -> butanol + chloride [Damborsky 1997]; haloalkane + H2O -> alcohol + halide [Damborsky 1997]

Protein in Mycobacterium avium N85: expression in Rhodococcus erythropolis IAM 1399 [Pavlova 2006]; dhmA (Q93K00) (gene dhmA) [Nagata 2015]
Substrates and products in Mycobacterium avium N85: 1-bromobutane + H2O -> 1-butanol + bromide [Pavlova 2006]

Protein in Aeromicrobium marinum / Alcanivorax borkumensis / Anaeromyxobacter sp. K / Chloroflexus sp. / Moritella sp. / Mycobacterium marinum / Mycolicibacterium vanbaalenii / Oceanicaulis alexandrii / Photobacterium profundum / Salinispora arenicola: isolated from mangrove soil from two sites in the same mangrove separated by a small stream affected by oil contamination (petroleum), Brazil [Jimenez 2015]
Function in Aeromicrobium marinum / Alcanivorax borkumensis / Anaeromyxobacter sp. K / Chloroflexus sp. / Moritella sp. / Mycobacterium marinum / Mycolicibacterium vanbaalenii / Oceanicaulis alexandrii / Photobacterium profundum / Salinispora arenicola: analysis of the composition and diversity of metagenomic sequences encoding alpha/beta-hydrolase fold proteins in four distinct mangrove soils, haloalkane dehalogenases are only found in soil sample from one site, overview [Jimenez 2015]
Cloning in Aeromicrobium marinum / Alcanivorax borkumensis / Anaeromyxobacter sp. K / Chloroflexus sp. / Moritella sp. / Mycobacterium marinum / Mycolicibacterium vanbaalenii / Oceanicaulis alexandrii / Photobacterium profundum / Salinispora arenicola: genotyping, DNA and amino acid sequence determination and analysis, analysis of the composition and diversity of metagenomic sequences encoding alpha/beta-hydrolase fold proteins in four distinct mangrove soils [Jimenez 2015]

Protein in Ancylobacter aquaticus UV5: B8YPW8 (gene dhlA) [Kumar 2014]
Natural substrates and products in Ancylobacter aquaticus UV5: 1,2-dichloroethane + H2O -> 2-chloroethanol + chloride [Kumar 2014]

Organism in unnamed organism: GJ10 [Franken 1991, Rozeboom 1988]

Protein in Pseudomonas sp. E4M: E4M [Damborsky 1997]

Protein in no activity in Moorea producta: formerly Lyngbya majuscula [Gehret 2012]

Protein in Mycobacterium sp. GP1: dhaAF (Q9ZER0) (gene dhaAF) [Nagata 2015]

Protein in Sphingomonas sp. BHC-A: studied in [Nagata 2015]

References:
[Yokota 1987] Yokota, T.; Omori, T.; Kodama, T. Purification and properties of haloalkane dehalogenase from Corynebacterium sp. strain m15-3 (1987), J. Bacteriol., 169, 4049-4054.
[Scholtz 1987] Scholtz, R.; Leisinger, T.; Suter, F.; Cook, A.M. Characterization of 1-chlorohexane halidohydrolase, a dehalogenase of wide substrate range from an Arthrobacter sp (1987), J. Bacteriol., 169, 5016-5021.
[Franken 1991] Franken, S.M.; Rozeboom, H.J.; Kalk, K.H.; Dijkstra, B.W. Crystal structure of haloalkane dehalogenase: an enzyme to detoxify halogenated alkanes (1991), EMBO J., 10, 1297-1302.
[Kennes 1995] Kennes, C.; Pries, F.; Krooshof, G.H.; Bokma, E.; Kingma, J.; Janssen, D.B. Replacement of tryptophan residues in haloalkane dehalogenase reduces halide binding and catalytic activity (1995), Eur. J. Biochem., 228, 403-407.
[Rozeboom 1988] Rozeboom, H.J.; Kingma, J.; Janssen, D.B.; Dijkstra, B.W. Crystallization of haloalkane dehalogenase from Xanthobacter autotrophicus GJ10 (1988), J. Mol. Biol., 200, 611-612.
[Sallis 1990] Sallis, P.J.; Armfield, S.J.; Bull, A.T.; Hardman, D.J. Isolation and characterization of a haloalkane halidohydrolase from Rhodococcus erythropolis Y2 (1990), J. Gen. Microbiol., 136, 115-120.
[Damborsky 1997] Damborsky, J.; Nyandoroh, M.G.; Nemec, M.; Holoubek, I.; Bull, A.T.; Hardman, D.J. Some biochemical properties and the classification of a range of bacterial haloalkane dehalogenases (1997), Biotechnol. Appl. Biochem., 26, 19-25.
[Kasai 1992] Kasai, N.; Tsujimura, K.; Unoura, K.; Suzuki, T. Preparation of (S)-2,3-dichloro-1-propanol by Pseudomonas species and its use in the synthesis of (R)-epichlorohydrin (1992), J. Indust. Microbiol. Biotechnol., 9, 97-101.
[Sato 2005] Sato, Y.; Monincova, M.; Chaloupkova, R.; Prokop, Z.; Ohtsubo, Y.; Minamisawa, K.; Tsuda, M.; Damborsky, J.; Nagata, Y. Two rhizobial strains, Mesorhizobium loti MAFF303099 and Bradyrhizobium japonicum USDA110, encode haloalkane dehalogenases with novel structures and substrate specificities (2005), Appl. Environ. Microbiol., 71, 4372-4379.
[Jesenska 2005] Jesenska, A.; Pavlova, M.; Strouhal, M.; Chaloupkova, R.; Tesinska, I.; Monincova, M.; Prokop, Z.; Bartos, M.; Pavlik, I.; Rychlik, I.; Moebius, P.; Nagata, Y.; Damborsky, J. Cloning, biochemical properties, and distribution of mycobacterial haloalkane dehalogenases (2005), Appl. Environ. Microbiol., 71, 6736-6745.
[Sharma 2006] Sharma, P.; Raina, V.; Kumari, R.; Malhotra, S.; Dogra, C.; Kumari, H.; Kohler, H.P.; Buser, H.R.; Holliger, C.; Lal, R. Haloalkane dehalogenase LinB is responsible for beta- and delta-hexachlorocyclohexane transformation in Sphingobium indicum B90A (2006), Appl. Environ. Microbiol., 72, 5720-5727.
[Erable 2004] Erable, B.; Goubet, I.; Lamare, S.; Legoy, M.D.; Maugard, T. Haloalkane hydrolysis by Rhodococcus erythropolis cells: comparison of conventional aqueous phase dehalogenation and nonconventional gas phase dehalogenation (2004), Biotechnol. Bioeng., 86, 47-54.
[Erable 2005a] Erable, B.; Goubet, I.; Lamare, S.; Seltana, A.; Legoy, M.D.; Maugard, T. Nonconventional hydrolytic dehalogenation of 1-chlorobutane by dehydrated bacteria in a continuous solid-gas biofilter (2005), Biotechnol. Bioeng., 91, 304-313.
[Pavlova 2006] Pavlova, M.; Klva?a, M.; Jesenska, A.; Prokop, Z.; Kone?na, H.; Sato, T.; Tsuda, M.; Nagata, Y.; Damborsky, J. The identification of catalytic pentad in the haloalkane dehalogenase DhmA from Mycobacterium avium N85: Reaction mechanism and molecular evolution (2006), J. Struct. Biol., 157, 384-392.
[Erable 2005b] Erable, B.; Maugard, T.; Goubet, I.; Lamare, S.; Legoy, M.D. Biotransformation of halogenated compounds by lyophilized cells of Rhodococcus erythropolis in a continuous solid-gas biofilter (2005), Process Biochem., 40, 45-51.
[Ito 2007] Ito, M.; Prokop, Z.; Klvana, M.; Otsubo, Y.; Tsuda, M.; Damborsky, J.; Nagata, Y. Degradation of beta-hexachlorocyclohexane by haloalkane dehalogenase LinB from gamma-hexachlorocyclohexane-utilizing bacterium Sphingobium sp. MI1205 (2007), Arch. Microbiol., 188, 313-325.
[Mazumdar 2008] Mazumdar, P.A.; Hulecki, J.C.; Cherney, M.M.; Garen, C.R.; James, M.N. X-ray crystal structure of Mycobacterium tuberculosis haloalkane dehalogenase Rv2579 (2008), Biochim. Biophys. Acta, 1784, 351-362.
[Chovancova 2007] Chovancova, E.; Kosinski, J.; Bujnicki, J.M.; Damborsky, J. Phylogenetic analysis of haloalkane dehalogenases (2007), Proteins, 67, 305-316.
[Prudnikova 2009] Prudnikova, T.; Mozga, T.; Rezacova, P.; Chaloupkova, R.; Sato, Y.; Nagata, Y.; Brynda, J.; Kuty, M.; Damborsky, J.; Smatanova, I.K. Crystallization and preliminary X-ray analysis of a novel haloalkane dehalogenase DbeA from Bradyrhizobium elkani USDA94 (2009), Acta Crystallogr. Sect. F, 65, 353-356.
[Jesenska 2009] Jesenska, A.; Sykora, J.; Olzynska, A.; Brezovsky, J.; Zdrahal, Z.; Damborsky, J.; Hof, M. Nanosecond time-dependent Stokes shift at the tunnel mouth of haloalkane dehalogenases (2009), J. Am. Chem. Soc., 131, 494-501.
[Drienovska 2012] Drienovska, I.; Chovancova, E.; Koudelakova, T.; Damborsky, J.; Chaloupkova, R. Biochemical characterization of a novel haloalkane dehalogenase from a cold-adapted bacterium (2012), Appl. Environ. Microbiol., 78, 4995-4998.
[Koudelakova 2011] Koudelakova, T.; Chovancova, E.; Brezovsky, J.; Monincova, M.; Fortova, A.; Jarkovsky, J.; Damborsky, J. Substrate specificity of haloalkane dehalogenases (2011), Biochem. J., 435, 345-354.
[Gehret 2012] Gehret, J.J.; Gu, L.; Geders, T.W.; Brown, W.C.; Gerwick, L.; Gerwick, W.H.; Sherman, D.H.; Smith, J.L. Structure and activity of DmmA, a marine haloalkane dehalogenase (2012), Protein Sci., 21, 239-248.
[Westerbeek 2012] Westerbeek, A.; van Leeuwen, J.; Szymanski, W.; Feringa, B.; Janssen, D. Haloalkane dehalogenase catalysed desymmetrisation and tandem kinetic resolution for the preparation of chiral haloalcohols (2012), Tetrahedron, 68, 7645-7650.
[Tratsiak 2013] Tratsiak, K.; Degtjarik, O.; Drienovska, I.; Chrast, L.; Rezacova, P.; Kuty, M.; Chaloupkova, R.; Damborsky, J.; Kuta Smatanova, I. Crystallographic analysis of new psychrophilic haloalkane dehalogenases: DpcA from Psychrobacter cryohalolentis K5 and DmxA from Marinobacter sp. ELB17 (2013), Acta Crystallogr. Sect. F, 69, 683-688.
[Nagata 2015] Nagata, Y.; Ohtsubo, Y.; Tsuda, M. Properties and biotechnological applications of natural and engineered haloalkane dehalogenases (2015), Appl. Microbiol. Biotechnol., 99, 9865-9881.
[Okai 2013] Okai, M.; Ohtsuka, J.; Imai, L.F.; Mase, T.; Moriuchi, R.; Tsuda, M.; Nagata, K.; Nagata, Y.; Tanokura, M. Crystal structure and site-directed mutagenesis analyses of haloalkane dehalogenase LinB from Sphingobium sp. strain MI1205 (2013), J. Bacteriol., 195, 2642-2651.
[Jimenez 2015] Jimenez, D.; Dini-Andreote, F.; Ottoni, J.; de Oliveira, V.; van Elsas, J.; Andreote, F. Compositional profile of alpha/beta-hydrolase fold proteins in mangrove soil metagenomes: Prevalence of epoxide hydrolases and haloalkane dehalogenases in oil-contaminated sites (2015), Microb. Biotechnol., 8, 604-613.
[Li 2014] Li, A.; Shao, Z. Biochemical characterization of a haloalkane dehalogenase DadB from Alcanivorax dieselolei B-5 (2014), PLoS ONE, 9, e89144.
[Kumar 2014] Kumar, A.; Pillay, B.; Olaniran, A.O. Cloning, expression, purification and three-dimensional structure prediction of haloalkane dehalogenase from a recently isolated Ancylobacter aquaticus strain UV5 (2014), Protein Expr. Purif., 99, 10-17.
[Tratsiak 2019] Tratsiak, K.; Prudnikova, T.; Drienovska, I.; Damborsky, J.; Brynda, J.; Pachl, P.; Kuty, M.; Chaloupkova, R.; Rezacova, P.; Kuta Smatanova, I. Crystal structure of the cold-adapted haloalkane dehalogenase DpcA from Psychrobacter cryohalolentis K5 (2019), Acta Crystallogr. Sect. F, 75, 324-331 .
[Buryska 2016] Buryska, T.; Daniel, L.; Kunka, A.; Brezovsky, J.; Damborsky, J.; Prokop, Z. Discovery of novel haloalkane dehalogenase inhibitors (2016), Appl. Environ. Microbiol., 82, 1958-1965 .
[Carlucci 2016] Carlucci, L.; Zhou, E.; Malashkevich, V.N.; Almo, S.C.; Mundorff, E.C. Biochemical characterization of two haloalkane dehalogenases DccA from Caulobacter crescentus and DsaA from Saccharomonospora azurea (2016), Protein Sci., 25, 877-886 .
[Bendigiri 2017] Bendigiri, C.; Zinjarde, S.; RaviKumar, A. Ylehd, an epoxide hydrolase with promiscuous haloalkane dehalogenase activity from tropical marine yeast Yarrowia lipolytica is induced upon xenobiotic stress (2017), Sci. Rep., 7, 11887 .